MNXR97817: Deoxyuridine kinase (ATP:Deoxyuridine)

Reaction: H(+) + dUMP + ADP = ATP + 2'-deoxyuridine
Mass and charge balanced.
EC numbers: 2.7.1.145 (deoxynucleoside kinase); 2.7.1.21 (thymidine kinase)

The same reaction in each source database:
- BiGG DURIK1 (Deoxyuridine kinase (ATP:Deoxyuridine)): ADP C10H12N5O10P2 + DUMP C9H11N2O8P + H+ = ATP C10H12N5O13P3 + Deoxyuridine
- BiGG DURIK1_1 (Deoxyuridine kinase (ATP:Deoxyuridine)): ADP C10H12N5O10P2 + DUMP C9H11N2O8P = ATP C10H12N5O13P3 + Deoxyuridine
- BiGG DURIK1m (Deoxyuridine kinase (ATP:Deoxyuridine), mitochondrial): ADP C10H12N5O10P2 + H+ + DUMP C9H11N2O8P = ATP C10H12N5O13P3 + Deoxyuridine
- KEGG R02099 (ATP:deoxyuridine 5'-phosphotransferase): ATP + Deoxyuridine <=> ADP + dUMP
- MetaCyc DURIDKI-RXN: 2'-deoxyuridine + ATP => H+ + dUMP + ADP
- Rhea 28206: 2'-deoxyuridine + ATP = dUMP + ADP + H(+)
- SABIO-RK 500: ATP + 2'-Deoxyuridine = ADP + dUMP
- ModelSEED rxn01518 (ATP:deoxyuridine 5'-phosphotransferase; R02099; deoxyuridine kinase (ATP:Deoxyuridine); deoxyuridinekinase-ATP-Deoxyuridine): ATP + Deoxyuridine = ADP + H+ + dUMP
- VMH DURIK1: ATP + Deoxyuridine => h + ADP + dUMP
- VMH DURIK1m: ATP + Deoxyuridine => h + ADP + dUMP
